Equation: AH2 + H2O2 = A + 2 H2O
Participants:
- AH2 [hydrogen donor]: CHEBI:17499; formula H2R, charge 0; SMILES [H]*[H]
- H2O2 [hydrogen peroxide]: CHEBI:16240; formula H2O2, charge 0; SMILES OO
- A [hydrogen acceptor]: CHEBI:13193; formula R, charge 0; SMILES *
- 2 x H2O [water]: CHEBI:15377; formula H2O, charge 0; SMILES O
Reaction SMILES (left to right): [H]OO[H].[H]*[H]>>*.[H]O[H].[H]O[H]
Status: approved, chemically balanced.
General form of 9 reaction(s):
- (S)-2-hydroxypropylphosphonate + H2O2 = (1R,2S)-epoxypropylphosphonate + 2 H2O (RHEA:10808)
- H2O2 + NADPH + H(+) = NADP(+) + 2 H2O (RHEA:15173)
- 2 glutathione + H2O2 = glutathione disulfide + 2 H2O (RHEA:16833)
- H2O2 + NADH + H(+) = NAD(+) + 2 H2O (RHEA:18509)
- 2 H2O2 = O2 + 2 H2O (RHEA:20309)
- 2 L-ascorbate + H2O2 = 2 monodehydro-L-ascorbate radical + 2 H2O (RHEA:30263)
- 2 (3,4-dimethoxyphenyl)methanol + H2O2 = 2 (3,4-dimethoxyphenyl)methanol radical + 2 H2O (RHEA:30271)
- methanol + H2O2 = formaldehyde + 2 H2O (RHEA:30691)
- 2 a phenolic donor + H2O2 = 2 a phenolic radical donor + 2 H2O (RHEA:56136)

- Methylobacterium radiotolerans (strain ATCC 27329 / DSM 1819 / JCM 2831 / NBRC 15690 / NCIMB 10815 / 0-1): katG (B1M869; by sequence model)
- Mus musculus (Mouse): Mb (P04247; by similarity); Epx (P49290; physiological direction left-to-right; by similarity); Cygb (Q9CX80; physiological direction left-to-right; by similarity)
- Mustelus antarcticus (Gummy shark): mb (P14399; by similarity)
- Mycobacterium avium (strain 104): katG (A0QGA4; by sequence model)
- Mycobacterium bovis (strain ATCC BAA-935 / AF2122/97): katG (P46817; by sequence model)
- Mycobacterium bovis (strain BCG / Pasteur 1173P2): katG (A1KJX3; by sequence model)
- Mycobacterium bovis (strain BCG / Tokyo 172 / ATCC 35737 / TMC 1019): katG (C1API8; by sequence model)
- Mycobacterium intracellulare: katG (Q04657; by sequence model)
- Mycobacterium marinum (strain ATCC BAA-535 / M): katG (B2HE73; by sequence model)
- Mycobacterium sp. (strain JLS): katG (A3Q016; by sequence model)
- Mycobacterium sp. (strain KMS): katG (A1UGG4; by sequence model)
- Mycobacterium sp. (strain MCS): katG (Q1B8J4; by sequence model)
- Mycobacterium tuberculosis (strain ATCC 25177 / H37Ra): katG (A5U3S7; by sequence model)
- Mycobacterium tuberculosis (strain ATCC 35801 / TMC 107 / Erdman): katG (H8F3Q9; by sequence model)
- Mycobacterium tuberculosis (strain CDC 1551 / Oshkosh): katG (P9WIE4; by sequence model)
- Mycobacterium ulcerans (strain Agy99): katG (A0PQH6; by sequence model)
- Mycobacteroides abscessus (strain ATCC 19977 / DSM 44196 / CCUG 20993 / CIP 104536 / JCM 13569 / NCTC 13031 / TMC 1543 / L948) (Mycobacterium abscessus): katG (B1MBD0; by sequence model)
- Mycolicibacterium austroafricanum (Mycobacterium austroafricanum): katG (Q9R2E9; by sequence model)
- Mycolicibacterium fortuitum (Mycobacterium fortuitum): katG1 (O08404; by sequence model); katG2 (O08405; by sequence model)
- Mycolicibacterium gilvum (strain PYR-GCK) (Mycobacterium gilvum (strain PYR-GCK)): katG (A4TA35; by sequence model)
- Mycolicibacterium paratuberculosis (strain ATCC BAA-968 / K-10) (Mycobacterium paratuberculosis): katG (Q73ZD5; by sequence model)
- Mycolicibacterium smegmatis (Mycobacterium smegmatis): katG (P0C580; by sequence model)
- Mycolicibacterium smegmatis (strain ATCC 700084 / mc(2)155) (Mycobacterium smegmatis): katG2 (A0QXX7; by sequence model); katG3 (A0QYP1; by sequence model); katG1 (A0R609; by sequence model)
- Mycolicibacterium vanbaalenii (strain DSM 7251 / JCM 13017 / BCRC 16820 / KCTC 9966 / NRRL B-24157 / PYR-1) (Mycobacterium vanbaalenii): katG2 (A1T9D9; by sequence model); katG1 (A1TA09; by sequence model)
- Mycosarcoma maydis (Corn smut fungus) (Ustilago maydis): katG (Q4P914; by sequence model)
- Nannospalax ehrenbergi (Levantine blind mole-rat) (Nannospalax judaei): MB (P04248; by similarity)
- Natronomonas pharaonis (strain ATCC 35678 / DSM 2160 / CIP 103997 / JCM 8858 / NBRC 14720 / NCIMB 2260 / Gabara) (Halobacterium pharaonis): katG (Q3IQZ9; by sequence model)
- Neurospora crassa (strain ATCC 24698 / 74-OR23-1A / CBS 708.71 / DSM 1257 / FGSC 987): katG (Q8X182; by sequence model)
- Nitrobacter hamburgensis (strain DSM 10229 / NCIMB 13809 / X14): katG (Q1QS58; by sequence model)
- Nitrobacter winogradskyi (strain ATCC 25391 / DSM 10237 / CIP 104748 / NCIMB 11846 / Nb-255): katG (Q3SWP3; by sequence model)
- Nocardia farcinica (strain IFM 10152): katG (Q5YVJ4; by sequence model)
- Nocardioides sp. (strain ATCC BAA-499 / JS614): katG (A1SF13; by sequence model)
- Notothenia neglecta (Yellowbelly rockcod) (Notothenia coriiceps neglecta): mb (Q9DEN8; by similarity)
- Novosphingobium aromaticivorans (strain ATCC 700278 / DSM 12444 / CCUG 56034 / CIP 105152 / NBRC 16084 / F199): katG (Q2G479; by sequence model)
- Nycticebus coucang (Malaysian slow loris) (Tardigradus coucang): MB (P02167; by similarity)
- Ochotona curzoniae (Black-lipped pika): MB (Q6PL31; by similarity)
- Ochotona princeps (Southern American pika): MB (P02171; by similarity)
- Ondatra zibethicus (Muskrat): MB (P32428; by similarity)
- Orcinus orca (Killer whale) (Delphinus orca): MB (P02173; by similarity)
- Ornithorhynchus anatinus (Duckbill platypus): MB (P02196; by similarity)
- Orycteropus afer (Aardvark): MB (P02164; by similarity)
- Oryctolagus cuniculus (Rabbit): MB (P02170; by similarity)
- Oryza sativa subsp. japonica (Rice): POX22.3 (Q7F1U0; by sequence model)
- Oryzias latipes (Japanese rice fish) (Japanese killifish): cygb2 (Q575S9; physiological direction left-to-right; by similarity); cygb1 (Q575T0; physiological direction left-to-right; by similarity)
- Osphranter rufus (Red kangaroo) (Macropus rufus): MB (P02194; by similarity)
- Otocyon megalotis (Bat-eared fox): MB (P63114; by similarity)
- Otolemur crassicaudatus (Brown greater galago) (Galago crassicaudatus): MB (P02168; by similarity)
- Ovis aries (Sheep): MB (P02190; by similarity)
- Pagetodes antarcticus (Long-fingered icefish) (Cryodraco antarcticus): mb (Q9DEP0; by similarity)
- Pan troglodytes (Chimpanzee): MB (P02145; by similarity)
- Papio anubis (Olive baboon): MB (P68084; by similarity)
- Paraburkholderia phytofirmans (strain DSM 17436 / LMG 22146 / PsJN) (Burkholderia phytofirmans): katG (B2T4H0; by sequence model)
- Paraburkholderia xenovorans (strain LB400): katG (Q13US7; by sequence model)
- Paracidovorax citrulli (strain AAC00-1) (Acidovorax citrulli): katG (A1TRV8; by sequence model)
- Paracoccus denitrificans (strain Pd 1222): katG (A1B4Z0; by sequence model)
- Parafrankia sp. (strain EAN1pec): katG (A8LBC6; by sequence model)
- Parastagonospora nodorum (strain SN15 / ATCC MYA-4574 / FGSC 10173) (Glume blotch fungus) (Phaeosphaeria nodorum): katG (Q0U324; by sequence model)
- Parvibaculum lavamentivorans (strain DS-1 / DSM 13023 / NCIMB 13966): katG (A7HT94; by sequence model)
- Pectobacterium atrosepticum (strain SCRI 1043 / ATCC BAA-672) (Erwinia carotovora subsp. atroseptica): katG (Q6D5X9; by sequence model)
- Pectobacterium carotovorum subsp. carotovorum (strain PC1): katG (C6DK50; by sequence model)
- Pelobacter propionicus (strain DSM 2379 / NBRC 103807 / OttBd1): katG (A1ANT3; by sequence model)
- Pelodictyon phaeoclathratiforme (strain DSM 5477 / BU-1): katG (B4SAT7; by sequence model)
- Peponocephala electra (Melon-headed whale) (Lagenorhynchus electra): MB (Q0KIY3; by similarity)
- Perodicticus potto edwarsi (Potto): MB (P02166; by similarity)
- Persephonella marina (strain DSM 14350 / EX-H1): katG (C0QQ02; by sequence model)
- Phalacrocorax capillatus (Japanese cormorant) (Phalacrocorax filamentosus): MB (Q7LZM3; by similarity)
- Phenylobacterium zucineum (strain HLK1): katG (B4R8U3; by sequence model)
- Phoca vitulina (Harbor seal): MB (P68080; by similarity)
- Phocoena phocoena (Harbor porpoise): MB (P68278; by similarity)
- Phocoenoides dalli dalli (Dall's porpoise): MB (P68277; by similarity)
- Physeter macrocephalus (Sperm whale) (Physeter catodon): MB (P02185; by similarity)
- Picosynechococcus sp. (strain ATCC 27264 / PCC 7002 / PR-6) (Agmenellum quadruplicatum): katG (B1XK45; by sequence model)
- Podospora anserina (strain S / ATCC MYA-4624 / DSM 980 / FGSC 10383) (Pleurage anserina): katG (B2ASU5; by sequence model)
- Polaromonas sp. (strain JS666 / ATCC BAA-500): katG (Q12FQ6; by sequence model)
- Polynucleobacter asymbioticus (strain DSM 18221 / CIP 109841 / QLW-P1DMWA-1) (Polynucleobacter necessarius subsp. asymbioticus): katG (A4T0J1; by sequence model)
- Pongo pygmaeus (Bornean orangutan): MB (P02148; by similarity)
- Proechimys guairae (Guaira spiny rat): MB (P04249; by similarity)
- Prosthecochloris aestuarii (strain DSM 271 / SK 413): katG (B4S3B3; by sequence model)
- Pseudoalteromonas atlantica (strain T6c / ATCC BAA-1087): katG (Q15UE5; by sequence model)
- Pseudochaenichthys georgianus (South Georgia icefish): mb (Q9DEP1; by similarity)
- Pseudomonas entomophila (strain DSM 28517 / CCUG 61470 / CECT 7985 / L48): katG (Q1IAY6; by sequence model)
- Pseudomonas fluorescens (strain ATCC BAA-477 / NRRL B-23932 / Pf-5): katG (Q4KD86; by sequence model)
- Pseudomonas fluorescens (strain Pf0-1): katG (Q3KE62; by sequence model)
- Pseudomonas putida (strain ATCC 47054 / DSM 6125 / CFBP 8728 / NCIMB 11950 / KT2440): katG (Q88GQ0; by sequence model)
- Pseudomonas putida (strain ATCC 700007 / DSM 6899 / JCM 31910 / BCRC 17059 / LMG 24140 / F1): katG (A5W241; by sequence model)
- Pseudomonas putida (strain GB-1): katG (B0KNK9; by sequence model)
- Pseudomonas putida (strain W619): katG (B1J7Q1; by sequence model)
- Pseudomonas savastanoi pv. phaseolicola (strain 1448A / Race 6) (Pseudomonas syringae pv. phaseolicola (strain 1448A / Race 6)): katG (Q48E42; by sequence model)
- Pseudomonas syringae pv. syringae (strain B728a): katG (Q4ZNN4; by sequence model)
- Pseudomonas syringae pv. tomato (strain ATCC BAA-871 / DC3000): katG (Q87WL6; by sequence model)
- Pseudothermotoga lettingae (strain ATCC BAA-301 / DSM 14385 / NBRC 107922 / TMO) (Thermotoga lettingae): katG (A8F6I7; by sequence model)
- Psychromonas ingrahamii (strain DSM 17664 / CCUG 51855 / 37): katG (A1SWM1; by sequence model)
- Pusa sibirica (Baikal seal) (Phoca sibirica): MB (P30562; by similarity)
- Pyrenophora tritici-repentis (strain Pt-1C-BFP) (Wheat tan spot fungus) (Drechslera tritici-repentis): katG (B2WH84; by sequence model)
- Ralstonia nicotianae (strain ATCC BAA-1114 / GMI1000) (Ralstonia solanacearum): katG (Q8Y1B4; by sequence model)
- Ralstonia pickettii (strain 12J): katG (B2UBU5; by sequence model)
- Rangifer tarandus (Reindeer) (Cervus tarandus): MB (C0HJR0; by similarity)
- Rattus norvegicus (Rat): Cygb (Q921A4; physiological direction left-to-right; by similarity); Mb (Q9QZ76; by similarity)
- Rhizobium etli (strain ATCC 51251 / DSM 11541 / JCM 21823 / NBRC 15573 / CFN 42): katG (Q2JZT8; by sequence model)
- Rhizobium etli (strain CIAT 652): katG (B3Q4F9; by sequence model)
- Rhizobium johnstonii (strain DSM 114642 / LMG 32736 / 3841) (Rhizobium leguminosarum bv. viciae): katG (Q1M498; by sequence model)
- Rhizobium leguminosarum bv. phaseoli: katG (Q8RJZ6; by sequence model)
- Rhizobium meliloti (strain 1021) (Ensifer meliloti) (Sinorhizobium meliloti): katG (Q92XG8; by sequence model)
- Rhizobium rhizogenes (strain K84 / ATCC BAA-868) (Agrobacterium radiobacter): katG (B9JKI5; by sequence model)
- Rhodobacter capsulatus (Rhodopseudomonas capsulata): katG (P37743; by sequence model)
- Rhodococcus erythropolis (strain PR4 / NBRC 100887): katG (C0ZSW0; by sequence model)
- Rhodococcus jostii (strain RHA1): katG (Q0S5Y0; by sequence model)
- Rhodococcus opacus (strain B4): katG (C1AV76; by sequence model)
- Rhodopirellula baltica (strain DSM 10527 / NCIMB 13988 / SH1): katG (Q7UUW9; by sequence model)
- Rhodopseudomonas palustris (strain ATCC BAA-98 / CGA009): katG (Q6NCP1; by sequence model)
- Rhodopseudomonas palustris (strain BisA53): katG (Q07V22; by sequence model)
- Rhodopseudomonas palustris (strain BisB18): katG (Q21CF0; by sequence model)
- Rhodopseudomonas palustris (strain BisB5): katG (Q13EM6; by sequence model)
- Rhodopseudomonas palustris (strain HaA2): katG (Q2J2I9; by sequence model)
- Rhodopseudomonas palustris (strain TIE-1): katG (B3QAA7; by sequence model)
- Roseobacter denitrificans (strain ATCC 33942 / OCh 114) (Erythrobacter sp. (strain OCh 114)) (Roseobacter denitrificans): katG (Q167Q3; by sequence model)
- Rousettus aegyptiacus (Egyptian fruit bat) (Pteropus aegyptiacus): MB (P02163; by similarity)
- Ruegeria pomeroyi (strain ATCC 700808 / DSM 15171 / DSS-3) (Silicibacter pomeroyi): katG (Q5LLG6; by sequence model)
- Ruegeria sp. (strain TM1040) (Silicibacter sp.): katG (Q1GCU3; by sequence model)
- Saccharophagus degradans (strain 2-40 / ATCC 43961 / DSM 17024): katG (Q21DT6; by sequence model)
- Saccharopolyspora erythraea (strain ATCC 11635 / DSM 40517 / JCM 4748 / NBRC 13426 / NCIMB 8594 / NRRL 2338): katG (A4FIR1; by sequence model)
- Saimiri sciureus (Common squirrel monkey): MB (P02155; by similarity)
- Salinibacter ruber (strain DSM 13855 / M31): katG (Q2RZX7; by sequence model)
- Salinispora arenicola (strain CNS-205): katG (A8M0L5; by sequence model)
- Salinispora tropica (strain ATCC BAA-916 / DSM 44818 / JCM 13857 / NBRC 105044 / CNB-440): katG (A4X6K7; by sequence model)
- Salmonella arizonae (strain ATCC BAA-731 / CDC346-86 / RSK2980): katG (A9MI19; by sequence model)
- Salmonella choleraesuis (strain SC-B67): katG (Q57HA8; by sequence model)
- Salmonella heidelberg (strain SL476): katG (B4TCP6; by sequence model)
- Salmonella newport (strain SL254): katG (B4T0V5; by sequence model)
- Salmonella paratyphi A (strain AKU_12601): katG (B5BJM5; by sequence model)
- Salmonella paratyphi A (strain ATCC 9150 / SARB42): katG (Q5PK60; by sequence model)
- Salmonella paratyphi B (strain ATCC BAA-1250 / SPB7): katG (A9N0F0; by sequence model)
- Salmonella schwarzengrund (strain CVM19633): katG (B4TQG7; by sequence model)
- Salmonella typhi: katG (Q8Z303; by sequence model)
- Salmonella typhimurium (strain LT2 / SGSC1412 / ATCC 700720): katG (P17750; by sequence model)
- Sapajus apella (Brown-capped capuchin) (Cebus apella): MB (P02153; by similarity)
- Sarda chiliensis (Pacific bonito) (Pelamys chiliensis): mb (Q9DGJ0; by similarity)
- Sciurus vulgaris (Eurasian red squirrel): MB (C0HKB7; by similarity)
- Scomber japonicus (Chub mackerel): mb (Q9DGI9; by similarity)
- Semnopithecus entellus (Northern plains gray langur) (Presbytis entellus): MB (P68085; by similarity)
- Serratia proteamaculans (strain 568): katG (A8GGQ0; by sequence model)
- Shewanella amazonensis (strain ATCC BAA-1098 / SB2B): katG2 (A1S3J7; by sequence model); katG1 (A1SAR6; by sequence model)
- Shewanella baltica (strain OS155 / ATCC BAA-1091): katG (A3D0Y7; by sequence model)
- Shewanella baltica (strain OS185): katG (A6WS27; by sequence model)
- Shewanella baltica (strain OS195): katG (A9L1H8; by sequence model)
- Shewanella denitrificans (strain OS217 / ATCC BAA-1090 / DSM 15013): katG (Q12PF6; by sequence model)
- Shewanella frigidimarina (strain NCIMB 400): katG2 (Q07YF5; by sequence model); katG1 (Q082Q2; by sequence model)
- Shewanella halifaxensis (strain HAW-EB4): katG (B0TRN5; by sequence model)
- Shewanella loihica (strain ATCC BAA-1088 / PV-4): katG (A3QAT3; by sequence model)
- Shewanella oneidensis (strain ATCC 700550 / JCM 31522 / CIP 106686 / LMG 19005 / NCIMB 14063 / MR-1): katG1 (Q8E981; by sequence model); katG2 (Q8EIV5; by sequence model)
- Shewanella putrefaciens (strain CN-32 / ATCC BAA-453): katG (A4Y2G4; by sequence model)
- Shewanella sp. (strain ANA-3): katG1 (A0KRY0; by sequence model); katG2 (A0L153; by sequence model)
- Shewanella sp. (strain MR-4): katG2 (Q0HES2; by sequence model); katG1 (Q0HNH6; by sequence model)
- Shewanella sp. (strain MR-7): katG1 (Q0HQB2; by sequence model); katG2 (Q0HZ78; by sequence model)
- Shewanella sp. (strain W3-18-1): katG (A1REM5; by sequence model)
- Shewanella woodyi (strain ATCC 51908 / MS32): katG (B1KFI8; by sequence model)
- Shigella boydii serotype 18 (strain CDC 3083-94 / BS512): katG (B2TWE0; by sequence model)
- Shigella boydii serotype 4 (strain Sb227): katG (Q31U45; by sequence model)
- Shigella flexneri: katG (Q83IT3; by sequence model)
- Shigella flexneri serotype 5b (strain 8401): katG (Q0SY48; by sequence model)
- Shigella sonnei (strain Ss046): katG (Q3YV31; by sequence model)
- Sinorhizobium fredii (strain NBRC 101917 / NGR234): katG (Q6W102; by sequence model)
- Sinorhizobium medicae (strain WSM419) (Ensifer medicae): katG (A6UKC3; by sequence model)
- Solibacter usitatus (strain Ellin6076): katG (Q02A20; by sequence model)
- Sphingopyxis alaskensis (strain DSM 13593 / LMG 18877 / RB2256) (Sphingomonas alaskensis): katG (Q1GR67; by sequence model)
- Stenella attenuata (Pantropical spotted dolphin) (Steno attenuatus): MB2 (Q0KIY6; by similarity); MB1 (Q0KIY7; by similarity)
- Streptomyces ambofaciens: katG (A0ACX8; by sequence model)
- Streptomyces coelicolor (strain ATCC BAA-471 / A3(2) / M145): katG (Q9RJH9; by sequence model)
- Streptomyces griseus subsp. griseus (strain JCM 4626 / CBS 651.72 / NBRC 13350 / KCC S-0626 / ISP 5235): katG (B1W5Q9; by sequence model)
- Streptomyces reticuli: katG (O87864; by sequence model)
- Struthio camelus (Common ostrich): MB (P85077; by similarity)
- Stutzerimonas stutzeri (strain A1501) (Pseudomonas stutzeri): katG (A4VK13; by sequence model)
- Sus scrofa (Pig): MB (P02189; by similarity); EPX (P80550; physiological direction left-to-right; by similarity)
- Symbiobacterium thermophilum (strain DSM 24528 / JCM 14929 / IAM 14863 / T): katG (Q67LP5; by sequence model)
- Symphalangus syndactylus (Siamang) (Hylobates syndactylus): MB (P62735; by similarity)
- Synechococcus elongatus (strain ATCC 33912 / PCC 7942 / FACHB-805) (Anacystis nidulans R2): katG (Q31MN3; by sequence model)
- Synechococcus sp. (strain ATCC 27144 / PCC 6301 / SAUG 1402/1) (Anacystis nidulans): katG (Q5MZ99; by sequence model)
- Synechococcus sp. (strain CC9605): katG (Q3AN75; by sequence model)
- Synechococcus sp. (strain RCC307): katG (A5GTX8; by sequence model)
- Synechococcus sp. (strain WH7803): katG (A5GJV3; by sequence model)
- Synechocystis sp. (strain ATCC 27184 / PCC 6803 / Kazusa): katG (P73911; by sequence model)
- Syntrophotalea carbinolica (strain DSM 2380 / NBRC 103641 / GraBd1) (Pelobacter carbinolicus): katG (Q3A5D3; by sequence model)
- Tachyglossus aculeatus aculeatus (Southeast Australian short-beaked echidna): MB (P02195; by similarity)
- Talaromyces marneffei (Penicillium marneffei): katG (Q8NJN2; by sequence model)
- Tetraodon nigroviridis (Spotted green pufferfish) (Chelonodon nigroviridis): mb (Q701N9; by similarity)
- Thioalkalivibrio sulfidiphilus (strain HL-EbGR7): katG (B8GPM6; by sequence model)
- Thunnus alalunga (Albacore) (Scomber alalunga): mb (Q9DGJ2; by similarity)
- Thunnus albacares (Yellowfin tuna) (Neothunnus macropterus): mb (P02205; by similarity)
- Thunnus obesus (Bigeye tuna): mb (Q76G09; by similarity)
- Thunnus orientalis (North Pacific bluefin tuna) (Thunnus thynnus orientalis): mb (P68190; by similarity)
- Thunnus thynnus (Atlantic bluefin tuna) (Scomber thynnus): mb (P68189; by similarity)
- Trichlorobacter lovleyi (strain ATCC BAA-1151 / DSM 17278 / SZ) (Geobacter lovleyi): katG (B3EBB7; by sequence model)
- Tupaia glis (Common tree shrew) (Sorex glis): MB (P02165; by similarity)
- Tursiops truncatus (Atlantic bottle-nosed dolphin) (Delphinus truncatus): MB (P68279; by similarity)
- Uria lomvia (Thick-billed murre): MB (Q7LZM1; by similarity)
- Varanus varius (Lace monitor lizard) (Lacerta varia): MB (P02203; by similarity)
- Vibrio campbellii (strain ATCC BAA-1116): katG (A7MZ01; by sequence model)
- Vibrio cholerae serotype O1 (strain ATCC 39315 / El Tor Inaba N16961): katG (Q9KRS6; by sequence model)
- Vibrio cholerae serotype O1 (strain ATCC 39541 / Classical Ogawa 395 / O395): katG (A5F7X7; by sequence model)
- Vibrio cholerae serotype O1 (strain M66-2): katG (C3LMN9; by sequence model)
- Vibrio parahaemolyticus serotype O3:K6 (strain RIMD 2210633): katG2 (Q87I38; by sequence model); katG1 (Q87J02; by sequence model)
- Vibrio vulnificus (strain CMCP6): katG (Q8D951; by sequence model)
- Vibrio vulnificus (strain YJ016): katG (Q7MLC1; by sequence model)
- Vulpes chama (Cape fox): MB (P02160; by similarity)
- Xanthomonas campestris pv. campestris (strain 8004): katG (Q4US88; by sequence model)
- Xanthomonas campestris pv. campestris (strain ATCC 33913 / DSM 3586 / NCPPB 528 / LMG 568 / P 25): katG (Q8PBB7; by sequence model)
- Xanthomonas campestris pv. campestris (strain B100): katG (B0RXD3; by sequence model)
- Xanthomonas citri pv. citri (strain 306): katG (Q8PMX4; by sequence model)
- Xanthomonas euvesicatoria pv. vesicatoria (strain 85-10) (Xanthomonas campestris pv. vesicatoria): katG (Q3BVY2; by sequence model)
- Xylella fastidiosa (strain 9a5c): katG (Q9PBB2; by sequence model)
- Xylella fastidiosa (strain M12): katG (B0U3C6; by sequence model)
- Xylella fastidiosa (strain M23): katG (B2I5Z2; by sequence model)
- Xylella fastidiosa (strain Temecula1 / ATCC 700964): katG (Q87C18; by sequence model)
- Yersinia pestis: katG (Q9X6B0; by sequence model)
- Yersinia pestis (strain Pestoides F): katG (A4TQ37; by sequence model)
- Yersinia pestis bv. Antiqua (strain Angola): katG (A9R0X4; by sequence model)
- Yersinia pestis bv. Antiqua (strain Antiqua): katG (Q1C435; by sequence model)
- Yersinia pestis bv. Antiqua (strain Nepal516): katG (Q1CLM4; by sequence model)
- Yersinia pseudotuberculosis serotype I (strain IP32953): katG (Q66E82; by sequence model)
- Yersinia pseudotuberculosis serotype IB (strain PB1/+): katG (B2K5B9; by sequence model)
- Yersinia pseudotuberculosis serotype O:1b (strain IP 31758): katG (A7FLT3; by sequence model)
- Yersinia pseudotuberculosis serotype O:3 (strain YPIII): katG (B1JJB5; by sequence model)
- Zalophus californianus (California sealion): MB (P02161; by similarity)
- Ziphius cavirostris (Cuvier's beaked whale) (Goose-beaked whale): MB (P02182; by similarity)

Literature: PMID:8631329, PMID:19000033, PMID:2029529, PMID:20434429

Enzyme classification: EC 1.11.1.21, catalase peroxidase
Cross-references: EcoCyc RXN-8667; MetaCyc RXN-8667; KEGG R03532
Rhea entry RHEA:30275. (part 2 of 2)
